# E2F1 (E2F transcription factor 1)

Organism: Homo sapiens
Source: PhosphoSitePlus regulatory sites

Modified sites with a known effect (20):
- S31 phosphorylation: ALRLLDSsQIVIISA | function: protein stabilization | process: apoptosis, induced; transcription, induced | note: etoposide-induced DNA damage, pRB-free form of E2F1, does not bind to pRB;  both complexes act in parallel to induce transcription of proapoptotic genes | PMID 11459832; 22184068
- R109 methylation: AESSGPArGRGRHPG | function: protein stabilization; molecular association, regulation; methylation | process: cell cycle regulation; cell growth, inhibited; apoptosis, induced; transcription, induced | other binding: DNA (induced) | note: inhibits symmetrical methylation | PMID 24076217
- R111 methylation: SSGPARGrGRHPGKG | function: protein degradation; molecular association, regulation; ubiquitination; methylation | process: cell cycle regulation; carcinogenesis, induced; cell growth, induced; apoptosis, inhibited; transcription, inhibited | protein binding: TSN (induced) | other binding: DNA (disrupted) | note: inhibits asymmetrical methylation. Binding to TSN regulates binding of TSN to DNA | PMID 22327218; 24076217
- R113 methylation: GPARGRGrHPGKGVK | function: protein degradation; molecular association, regulation; ubiquitination; methylation | process: cell cycle regulation; carcinogenesis, induced; cell growth, induced; apoptosis, inhibited; transcription, inhibited | protein binding: TSN (induced) | other binding: DNA (disrupted) | note: inhibits asymmetrical methylation. Binding to TSN regulates binding of TSN to DNA | PMID 22327218; 24076217
- K117 monomethylation: GRGRHPGkGVKSPGE | process: transcription, induced | other binding: DNA (induced) | PMID 37690684
- K117 acetylation: GRGRHPGkGVKSPGE | function: protein stabilization; molecular association, regulation | process: apoptosis, induced; transcription, induced | other binding: DNA (induced) | note: etoposide-induced DNA damage, pRB-free form of E2F1, does not bind to pRB;  both complexes act in parallel to induce transcription of proapoptotic genes | PMID 10675335; 10753885; 22184068
- K120 acetylation: RHPGKGVkSPGEKSR | function: protein stabilization; molecular association, regulation | process: apoptosis, induced; transcription, induced | other binding: DNA (induced) | note: etoposide-induced DNA damage, pRB-free form of E2F1, does not bind to pRB;  both complexes act in parallel to induce transcription of proapoptotic genes | PMID 10675335; 10753885; 22184068
- K125 acetylation: GVKSPGEkSRYETSL | function: protein stabilization; molecular association, regulation | process: apoptosis, induced; transcription, induced | other binding: DNA (induced) | note: etoposide-induced DNA damage, pRB-free form of E2F1, does not bind to pRB;  both complexes act in parallel to induce transcription of proapoptotic genes | PMID 10675335; 10753885; 22184068
- T130 phosphorylation: GEKSRYEtSLNLTTK | domain E2F_TDP | function: protein degradation; enzymatic activity, induced | process: cell cycle regulation; cell growth, inhibited; apoptosis, induced | note: induces ?-galactosidase activity | PMID 33110360
- K161 ubiquitylation: NWAAEVLkVQKRRIY | domain E2F_TDP | function: protein stabilization | process: DNA repair, induced; cell growth, induced; transcription, induced | other binding: DNA (induced) | PMID 28542143
- K164 ubiquitylation: AEVLKVQkRRIYDIT | domain E2F_TDP | function: protein stabilization | process: DNA repair, induced; cell growth, induced; transcription, induced | other binding: DNA (induced) | PMID 28542143
- K185 monomethylation: QLIAKKSkNHIQWLG | domain E2F_TDP | function: protein degradation; molecular association, regulation; acetylation; ubiquitination; phosphorylation | process: apoptosis, inhibited; transcription, inhibited | protein binding: L3MBTL3 (induced); WDR22 (induced) | note: inhibits phosphorylation of E2F1 at S364 and acetylation at a distant residue | PMID 20603083; 27132511; 29691401
- S235 phosphorylation: TTQLRLLsEDTDSQR | domain E2F_CC-MB | function: protein degradation; enzymatic activity, induced | process: cell cycle regulation; cell growth, inhibited; apoptosis, induced | note: induces ?-galactosidase activity | PMID 33110360
- K266 sumoylation: EQMVMVIkAPPETQL | domain E2F_CC-MB | process: cell cycle regulation; transcription, inhibited | PMID 32541040
- S332 phosphorylation: TDSATIVsPPPSSPP | function: molecular association, regulation; intracellular localization; protein conformation | process: cell cycle regulation; transcription, induced; transcription, altered; cell growth, altered | protein binding: PRB1 (induced); Rb (disrupted); E4 (induced) | PMID 20616879; 26724859; 27175585; 8087847
- S337 phosphorylation: IVSPPPSsPPSSLTT | function: molecular association, regulation; intracellular localization; protein conformation | process: cell cycle regulation; transcription, induced; transcription, altered; cell growth, altered | protein binding: PRB1 (induced); Rb (disrupted); E4 (induced) | other binding: DNA (induced) | PMID 20616879; 26724859; 27935805; 29264472; 35678423; 8087847
- S364 phosphorylation: PLLSRMGsLRAPVDE | function: activity, induced; protein degradation; molecular association, regulation; protein stabilization; intracellular localization; enzymatic activity, induced | process: cell cycle regulation; carcinogenesis, induced; cell growth, inhibited; apoptosis, induced; autophagy, inhibited; transcription, induced; signaling pathway regulation | protein binding: Rb (induced) | PMID 12717439; 22184068; 33110360; 33174204; 35301407
- S375 phosphorylation: PVDEDRLsPLVAADS | function: molecular association, regulation; protein conformation | process: cell cycle regulation; transcription, inhibited; transcription, altered; cell growth, altered | protein binding: PRB1 (induced) | other binding: DNA (disrupted) | PMID 20616879; 22945643; 37467925
- S403 phosphorylation: PEEFISLsPPHEALD | function: protein degradation; molecular association, regulation; ubiquitination; intracellular localization; protein conformation | process: cell cycle regulation; cell differentiation, altered; transcription, altered; cell growth, altered | protein binding: PRB1 (induced) | note: regulation of cell transformation efficiency, target gene expression altered | PMID 10428966; 18794805; 20447425; 20616879; 27903963
- T433 phosphorylation: DCDFGDLtPLDF___ | function: protein degradation; ubiquitination; intracellular localization | process: cell differentiation, altered; autophagy, inhibited; signaling pathway regulation | note: E2F1-autophagy-E2F7a pathway | PMID 10428966; 18794805; 27903963; 33174204

Protein type: DNA-binding; Transcription factor
UniProt: Q01094
